Organism: Homo sapiens
Source: UniProt family, family

Members (8):
PARL, RHBDD1, RHBDD2, RHBDF1, RHBDF2, RHBDL1, RHBDL2, RHBDL3

Category: Peptidase S54